Reaction: (2E,11Z,14Z,17Z)-eicosatetraenoyl-CoA (MNXM1104951) + H(+) (MNXM1) + NADPH (MNXM738702) = (11Z,14Z,17Z)-eicosatrienoyl-CoA (MNXM1363913) + NADP(+) (MNXM5)
Mass and charge balanced.

The same reaction in each source database:
- BiGG: Nicotinamide adenine dinucleotide phosphate + 11Z,14Z,17Z-Eicosatrienoyl Coenzyme A = H+ + Nicotinamide adenine dinucleotide phosphate - reduced + Trans,Cis,Cis,Cis-2,11,14,17-Eicosatetraenoyl Coenzyme A
- Rhea: (2E,11Z,14Z,17Z)-eicosatetraenoyl-CoA + NADPH + H(+) = (11Z,14Z,17Z)-eicosatrienoyl-CoA + NADP(+)
- VMH: h + Nicotinamide adenine dinucleotide phosphate - reduced + Trans,Cis,Cis,Cis-2,11,14,17-Eicosatetraenoyl Coenzyme A => Nicotinamide adenine dinucleotide phosphate + 11Z,14Z,17Z-Eicosatrienoyl Coenzyme A

Names: Very-Long-Chain Enoyl Coenzyme A Reductase

Source identifiers: BiGG HMR_2537, Rhea 39443, VMH HMR_2537
MetaNetX MNXR190344
